# proline utilization regulator probable transcriptional regulator (pruR, PA0780)

Organism: Pseudomonas aeruginosa PAO1
Location: Cytoplasmic
General function: regulation of transcription, DNA-templated, proline catabolic process, regulation of transcription, DNA-templated, positive regulation of proline catabolic process to glutamate
Specific function: DNA binding, sequence-specific DNA binding transcription factor activity